MNXR173962: acetyl-phosphate methylamine:thioredoxin disulfide oxidoreductase (N-methylglycine-forming)

Reaction: 2 H(+) + sarcosine + Red-Thioredoxin + phosphate = methylamine + acetyl phosphate + Ox-Thioredoxin + H2O
Mass and charge balanced.
Compounds:
- H(+) (MNXM1; mnx:PROTON), H, charge 1, SMILES [H+]
- sarcosine (MNXM300; chebi:57433), C3H7NO2, charge 0, SMILES C[NH2+]CC(=O)[O-]
- Red-Thioredoxin (MNXM741336; seedM:cpd28060), C10H14N4O4S2*4, charge 0, SMILES [*][NH2+]C(C[S-])C(=O)NC([*])C(=O)NC([*])C(=O)NC(CS)C([*])=O
- phosphate (MNXM9; chebi:43474), HO4P, charge -2, SMILES [H]OP(=O)([O-])[O-]
- methylamine (MNXM255; chebi:59338), CH6N, charge 1, SMILES [H]C([H])([H])[N+]([H])([H])[H]
- acetyl phosphate (MNXM280; chebi:22191), C2H3O5P, charge -2, SMILES CC(=O)OP(=O)([O-])[O-]
- Ox-Thioredoxin (MNXM729080; seedM:cpd27735), C10H13N4O4S2*4, charge 1, SMILES [*][NH2+]C1CSSCC(C([*])=O)NC(=O)C([*])NC(=O)C([*])NC1=O
- H2O (WATER; mnx:WATER), H2O, charge 0, SMILES [H]O[H]
EC numbers: 1.21.4.3 (sarcosine reductase)

The same reaction in each source database:
- ModelSEED rxn17219 (acetyl-phosphate methylamine:thioredoxin disulfide oxidoreductase (N-methylglycine-forming); 1.21.4.3-RXN.c; sarcosine reductase): H2O + Methanamine + Acetylphosphate + Ox-Thioredoxin = Phosphate + H+ + Sarcosine + Red-Thioredoxin
